Reaction: (6R)-10-formyltetrahydrofolate (MNXM1102376) + H(+) (MNXM1) = (6R)-5,10-methenyltetrahydrofolate (MNXM511) + H2O (WATER)
Mass and charge balanced.
Compounds:
- (6R)-10-formyltetrahydrofolate (MNXM1102376; chebi:195366), C20H21N7O7, charge -2, SMILES NC1=NC2=C(N[C@@H](CN(C=O)C3=CC=C(C(=O)N[C@@H](CCC(=O)[O-])C(=O)[O-])C=C3)CN2)C(=O)N1
- H(+) (MNXM1; mnx:PROTON), H, charge 1, SMILES [H+]
- (6R)-5,10-methenyltetrahydrofolate (MNXM511; chebi:57455), C20H20N7O6, charge -1, SMILES NC1=NC2=C(C(=O)N1)[N+]1=CN(C3=CC=C(C(=O)N[C@@H](CCC(=O)[O-])C(=O)[O-])C=C3)C[C@H]1CN2
- H2O (WATER; mnx:WATER), H2O, charge 0, SMILES [H]O[H]

The same reaction in each source database:
- BiGG: 10-Formyltetrahydrofolate + H+ = H2O H2O + 5,10-Methenyltetrahydrofolate
- BiGG: 10-Formyltetrahydrofolate = H2O H2O + 5,10-Methenyltetrahydrofolate
- BiGG: H2O H2O + 5,10-Methenyltetrahydrofolate = H+ + 10-Formyltetrahydrofolate
- KEGG: 5,10-Methenyltetrahydrofolate + H2O <=> 10-Formyltetrahydrofolate + H+
- Rhea: (6R)-5,10-methenyltetrahydrofolate + H2O = (6R)-10-formyltetrahydrofolate + H(+)
- SABIO-RK: H2O + 5,10-Methenyltetrahydrofolate = H+ + 10-Formyltetrahydrofolate
- ModelSEED: H2O + 5-10-Methenyltetrahydrofolate = H+ + 10-Formyltetrahydrofolate
- ModelSEED: H+ + 10-Formyltetrahydrofolate = H2O + 5-10-Methenyltetrahydrofolate
- VMH: Water + 5,10-Methenyltetrahydrofolate => 10-Formyltetrahydrofolate + h

Names: Methenyltetrahydrofolate cyclohydrolase; Methenyltetrahydrifikate cyclohydrolase mitochondrial; MTHFCm; 5,10-methenyltetrahydrofolate 5-hydrolase (decyclizing); 5,10-Methenyltetrahydrofolate 5-hydrolase (decyclizing); 5,10-Methenyltetrahydrofolate 5-hydrolase(decyclizing); Citrovorum factor cyclodehydrase; R01655; cyclohydrolase; formyl-methenyl-methylenetetrahydrofolate synthetase (combined); methenyltetrahydrifikate cyclohydrolase; methenyltetrahydrofolate cyclohydrolase; methenyltetrahydrofolatecyclohydrolase; methylenetetrahydrofolate dehydrogenase (NADP(+)) / methenyltetrahydrofolate cyclohydrolase; MIS1_3; R_MTHFCg; R_MTHFCx; methylenetetrahydrofolate dehydrogenase (NAD(+))
EC numbers: 1.5.1.15 (methylenetetrahydrofolate dehydrogenase (NAD(+))); 3.5.4.9 (methenyltetrahydrofolate cyclohydrolase)
Source identifiers: BiGG MTHFC, BiGG MTHFC_1, BiGG MTHFCm, BiGG MTHFCm_1, BiGG MTHFCx, KEGG R01655, Rhea 23700, SABIO-RK 74, ModelSEED rxn01211, ModelSEED rxn30160, ModelSEED rxn34246, ModelSEED rxn35246, VMH MTHFC, VMH MTHFCm
MetaNetX MNXR188454
